Organism: Plasmodium falciparum 3D7
Source: Malaria Parasite Metabolic Pathways (MPMP)

Proteins in the map:
- PDEd (EC 3.1.4.17): PF3D7_1470500 (cgmp-specific 3',5'-cyclic phosphodiesterase delta, putative)
- PKA (EC 2.7.11.11): PF3D7_0934800 (cAMP-dependent protein kinase catalytic subunit)

This is the pathway cAMP-mediated regulation of NPP activity in gametocytes

Category: Genetic Information Processing > Gametocytogenesis
